A KEGG ortholog group

## Functional classification
KEGG Orthology (KO) > Brite Hierarchies > Protein families: genetic information processing > Spliceosome
KEGG Orthology (KO) > Brite Hierarchies > Protein families: genetic information processing > Chromosome and associated proteins
Spliceosome > Other splicing related proteins > Spliceosome associated proteins (SAPs) > Other SAPs
Chromosome and associated proteins > Eukaryotic type > Histone modification proteins > HMT complexes > CHTOP-methylosome complex

Name of this ortholog: methylosome protein 50
KEGG ortholog K13221
Symbol: WDR77, MEP50

## Genes in model organisms
Homo sapiens (human): WDR77
Mus musculus (house mouse): Wdr77
Rattus norvegicus (rat): Wdr77
Danio rerio (zebrafish): wdr77

## References
Friesen WJ et al. A novel WD repeat protein component of the methylosome binds Sm proteins. J Biol Chem 277:8243-7 (2002) doi:10.1074/jbc.M109984200
Vagin VV et al. Proteomic analysis of murine Piwi proteins reveals a role for arginine methylation in specifying interaction with Tudor family members. Genes Dev 23:1749-62 (2009) doi:10.1101/gad.1814809
